Altered B cell signalling in autoimmunity
Altered B cell signalling in autoimmunity. David J. Rawlings, et al. Nat Rev Immunol. ;17(7):421-436. PMC5523822, F2

a | Under homeostatic conditions, self-reactive B cells are subjected to both positive and negative selection mechanisms as they transit into the naive B cell pool and establish the naive repertoire. Whereas tonic B cell receptor (BCR) signalling and BCR engagement with self-antigen primarily regulate these events, synergy between the BCR and co-receptors fine-tunes the tolerance programme within a given B cell. Among these co-receptors, B cell-activating factor receptor (BAFFR) signalling (1) synergizes with BCR signalling during late bone marrow and transitional development through a series of complex events, including proximal biochemical crosstalk and the downstream transcriptional regulation of both receptor and substrate expression. Dual BCR and Toll-like receptor (TLR) signalling (2) is mediated by internalization and delivery of self-antigens that contain TLR ligands to autophagosomes, which contain endosome-resident TLRs. CD40 signalling (3), which is triggered by interaction with CD40 ligand (CD40L) on T cells and possibly other cell types, also integrates with the BCR signalling pathway. Although BCR signalling can modulate CD40 expression, other biochemical or transcriptional events that affect this crosstalk are less well understood. b | In genetic (or environmental) settings that promote an increased risk of developing autoimmunity, the homeostatic signalling thresholds are modulated, and self-reactive B cells exhibit greater positive selection and/or reduced negative selection, leading to a naive repertoire that is skewed towards autoreactivity. For example, excess amounts of B cell-activating factor (BAFF; 1) in the Baff-transgenic mouse model rescue low-affinity self-reactive B cells from negative selection. A similar mechanism has been proposed to exist in individuals with systemic lupus erythematosus (SLE). Similarly, in mouse and human settings of Wiskott–Aldrich syndrome (WAS) deficiency (2), hyper-responsive dual BCR and TLR signalling promotes the positive selection of transitional B cells with BCRs that use a limited subset of genes that encode self-reactive heavy-chain variable (VH) domains. Healthy individuals with the autoimmunity-associated variant PTPN22R620W (3) exhibit altered BCR and CD40 signalling, and have an enrichment of self-reactive BCR specificities within the naive B cell compartment. Although it has not yet been definitively demonstrated, it is likely that enhanced positive selection, rather than relaxed negative selection, predominantly mediates this change. The thickness of the arrows indicates the strength of pathway activation. MAPK, mitogen-activated protein kinase; NF-κB, nuclear factor-κB; PI3K, phosphatidylinositol 3-kinase.

Candidate Homo sapiens genes, from OCR of the figure and alias matching: MICE, BCR, CD40, PTPN22, WAS
